Relations of Homo sapiens MCOLN3 in Comparative Toxicogenomics Database, through Pathway Commons
Pathway Commons computed the links between genes from records about chemicals. Many just mean that two genes share a chemical or a treatment in the cited papers.

MCOLN3 has its expression controlled by NOG [PMID 27188386].
MCOLN3 is affected by 2,2',5,5'-tetrachlorobiphenyl [PMID 36804509]; Arsenic Trioxide [PMID 20458559, 27829220]; CGP 52608 [PMID 28238834]; FR900359 [PMID 37730182]; aflatoxin B1 [PMID 20106945]; all-trans-retinoic acid [PMID 21934132]; belinostat [PMID 26272509, 27188386]; benzo[a]pyrene [PMID 22228805, 27901495, 32234424]; cisplatin [PMID 27392435]; cyclosporin A [PMID 20106945]; cytarabine [PMID 21198554]; dorsomorphin [PMID 27188386]; doxorubicin [PMID 30031762]; entinostat [PMID 26272509, 27188386]; lead(0) [PMID 19921347]; mercury dibromide [PMID 26272509, 27188386]; methylmercury chloride [PMID 23179753]; nickel atom [PMID 25583101]; nickel sulfate [PMID 22714537]; p-chloromercuribenzoic acid [PMID 26272509, 27188386]; panobinostat [PMID 26272509, 27188386]; paracetamol [PMID 29067470]; phenylmercury acetate [PMID 26272509, 27188386]; potassium chromate [PMID 22714537]; silicon dioxide [PMID 25895662].
MCOLN3 is affected by sodium arsenite [PMID 22714537, 29301061, 34032870, 37668303]; sunitinib [PMID 31533062]; trichostatin A [PMID 24935251, 26272509, 27188386]; triclosan [PMID 30510588]; valproic acid [PMID 23179753, 24383497, 24935251, 25192806, 26272509, 27188386 and 2 more].
MCOLN3 is in a complex with RORA.